EC 3.1.1.14: chlorophyllase

Class: Hydrolases (EC 3.-.-.-) > Acting on ester bonds (EC 3.1.-.-) > Carboxylic ester hydrolases (EC 3.1.1.-)
Reaction catalysed:
- a chlorophyll + H2O = a chlorophyllide + phytol + H(+)
Rhea reactions: a chlorophyll + H2O = a chlorophyllide + phytol + H(+) (RHEA:19605); chlorophyll a + H2O = phytol + chlorophyllide a + H(+) (RHEA:38011)
Comments:
- Chlorophyllase has been found in higher plants, diatoms, and in the green algae Chlorella.
- Forms part of the chlorophyll degradation pathway and is thought to take part in de-greening processes such as fruit ripening, leaf senescence and flowering, as well as in the turnover and homeostasis of chlorophyll.
- Acts preferentially on chlorophyll a but will also accept chlorophyll b and pheophytins as substrates.
- Ethylene and methyl jasmonate, which are known to accelerate senescence in many species, can enhance the activity of the hormone-inducible form of this enzyme.
Pathways recorded on its proteins:
- Porphyrin-containing compound metabolism; chlorophyll degradation (7)

Swiss-Prot proteins (7 in 4 organisms):
- Arabidopsis thaliana (Mouse-ear cress): CLH1 (O22527), CLH2 (Q9M7I7)
- Chenopodium album (Fat hen): CACLH (Q9LE89), P59677, P59678
- Citrus sinensis (Sweet orange) (Citrus aurantium var. sinensis): CHLASE1 (Q9MV14)
- Citrus unshiu (Satsuma mandarin) (Citrus nobilis var. unshiu): Q94LX1
